The Ca2+ Channel-targeting Spider Toxin (CST) Family (TC 8.B.6)

Transporter Classification Database family. Class 8: Accessory Factors Involved in Transport; subclass 8.B: Ribosomally synthesized protein/peptide toxins/agonists that target channels and carriers. Superfamily: Huwentoxin Superfamily.

A novel polypeptide, designated omega-Lsp-IA, which modulates P-type Ca2+ channels, has been purified from the venom of the spider Geolycosa sp. omega-Lsp-IA contains 47 amino acid residues and 4 intramolecular disulfide bridges (Pluzhnikov et al., 2007). It belongs to a group of spider toxins affecting Ca2+ channels and may form the inhibitor cystine knot (ICK) fold. A cluster of positively charged residues in the C-terminal loop of the peptide and a regular distribution of hydrophobic residues may play a role in its mechanism of action. At saturating concentration (10nM), the peptide clearly slows down the activation kinetics and partially inhibits the amplitude of P-current in rat cerebellar Purkinje neurons. Prominent deceleration of the activation kinetics is manifested as the appearance of a five-fold slower component of the current activation. Omega-Lsp-IA shows differing effects on different Ca2+ channel types. Omega-Agatoxin IVA completely removed the effect of omega-Lsp-IA on the whole-cell Ca2+ current. Omega-Lsp-IA appears to act specifically on P-type Ca2+channels (Pluzhnikov et al., 2007). δ-atracotoxin isoforms (δ-ACTX; 8.B.6.3.1) bind to voltage-gated sodium channels in the same way as classical scorpion alpha-toxins. According to the 'voltage-sensor trapping model', delta-ACTX isoforms interact with the voltage sensor S4 transmembrane segment of alpha-subunit domain IV, thereby preventing its normal outward movement and concurrent conformational changes required for inactivation of the channel. As a consequence, prolonged action potentials at autonomic or somatic synapses induce massive transmitter release, resulting in clinical correlates of neuroexcitation (e.g., muscle fasciculation, spasms, paresthesia, tachycardia and diaphoresis) (Luch 2010).